Hippo pathway in intestinal regeneration and disease
The Hippo pathway in intestinal regeneration and disease. Audrey W. Hong, et al. Nat Rev Gastroenterol Hepatol. ;13(6):324-337. PMC5642988, F5

When the Hippo pathway is activated, cytoplasmic YAP1 inhibits Wnt signalling by sequestering β-catenin in the cytoplasm. When the Hippo pathway is inactive, nuclear YAP1 upregulates Wnt signalling through an unknown mechanism. In addition, Wnt activation leads to β-catenin-induced activation and upregulation of YAP1. Activated YAP1 transcriptionally upregulates expression of Notch receptors, leading to increased activation of Notch signalling and translocation of the NICD to the nucleus. Notch is considered to be a mediator of the Hippo pathway. Black arrows indicate direct activation, blue arrows indicate transcriptional regulation, dotted lines indicate processes supported by experimental evidence but without a known mechanism. CSL, (CBF1/RBPjκ/Su(H)/Lag-1) transcription factor; Fz, Frizzled; LATS, large tumour suppressor; MOB1, Mob1 homologue; MST, mammalian ste20-like kinase; NICD, Notch intracellular domain; SAV1, salvador family WW domain-containing protein 1; TCF, T-cell factor; TEAD, TEA domain family member; YAP1, Yes-associated protein 1.

Automatic matches of the figure's words to Homo sapiens gene names (unchecked): MST1, SAV1, LATS1, LATS2, CTNNB1, YAP1
Automatic matches of the figure's words to Mus musculus gene names (unchecked): Mst1, Sav1, Lats1, Lats2, Ctnnb1, Yap1, Csl
